HP: innate immunity interactions
Curated in InnateDB. Organism: Homo sapiens.

Complex of 103 interactors (physical association). anti bait coimmunoprecipitation, peripheral blood, PMID 22278372
HP interacts with ELAVL1 (physical association; HP rna). anti bait coimmunoprecipitation, epithelial cell, cervical cancer cell line, PMID 19322201